Cox20 (MGI:MGI:1913609)
Organism: Mus musculus
Type: Gene Ontology causal activity model

Annotated activities:
- Cox20 has no recorded molecular function [no data found: GO_REF:0000015]
Other statements:
- Cox20 (located in mitochondrion) [high throughput direct assay: PMID 18614015]